Organism: Homo sapiens
Assembly: Heterohexamer

Components:
RBX1 (E3 ubiquitin-protein ligase RBX1, UniProt P62877), 1 copy
CUL4B (Cullin-4B, UniProt Q13620), 1 copy
DDB1 (DNA damage-binding protein 1, UniProt Q16531), 1 copy
DET1 (DET1 homolog, UniProt Q7L5Y6)
COP1 (E3 ubiquitin-protein ligase COP1, UniProt Q8NHY2)
DDA1 (DET1- and DDB1-associated protein 1, UniProt Q9BW61), 1 copy

EC: 2.3.2.27
Reactome: R-HSA-976149
PDB structures: 9LTL
Evidence: biological system reconstruction evidence based on inference from background scientific knowledge used in manual assertion (ECO:0005547)
References: PMID 41540009, PMID 40009677

Complex: CRL4- DET1-COP1 E3 ubiquitin ligase complex, CUL4B variant
Complex Portal accession: CPX-26759
Also called: (CRL4)DCAF13 complex; DCX DET1-COP1 ubiquitin ligase complex

E3 ubiquitin ligase which catalyzes the transfer of ubiquitin from an E2 enzyme to a substrate bound to a substrate receptor DCAF13. The complex is active in controlling ubiquitination of transcription factors involved in neurological, metabolic, and immune cell development including including TP53 (P04637), JUN (P05412), and members of the ETS, and C/EBP families.

Properties: The cullin protein (CUL4A/B) acts as an assembly factor that provides a scaffold for assembly of a RING box-domain protein (RBX1), the adaptor protein (DDB1) and a substrate receptor known as a DCAFs (DDB1 and Cullin4-Associated Factor) recruited by DDB1 which in turn recognize specific substrate proteins for ubiquitination. DDB1 uses one of its three beta-propeller domains to anchor to the N-terminal region of CUL4 whilst the other two form an interwoven double-propeller U-shaped fold which provide a binding surface for DCAF proteins. DET1 serves as the DCAF, connecting COP1 to the DDB1-DDA1-DET1 module and the Ube2e family E2s enzymes. COP1 substrate binding may induce conformational change within the assembly, enabling engagement of additional E2 enzymes via RBX1 to promote polyubiquitination.

Gene Ontology: Cul4A-RING E3 ubiquitin ligase complex (GO:0031464); ubiquitin protein ligase activity (GO:0061630); ubiquitin binding (GO:0043130); regulation of gene expression (GO:0010468)